Organism: Arabidopsis thaliana
Assembly: Heterotetramer

Components:
1. myo-inositol hexakisphosphate (CHEBI:17401), 1 copy
2. zinc(2+) (CHEBI:29105), 3 copies
3. ASK12 (SKP1-like protein 12, UniProt O65674), 1 copy
4. TIR1 (Protein TRANSPORT INHIBITOR RESPONSE 1, UniProt Q570C0), 1 copy
5. RBX1A (RING-box protein 1a, UniProt Q940X7), 1 copy
6. CUL1 (Cullin-1, UniProt Q94AH6), 1 copy

Ligands: indole-3-acetic acid (IAA) (CHEBI:16411)
EC: 2.3.2.27
Evidence: biological system reconstruction evidence based on inference from background scientific knowledge used in manual assertion (ECO:0005547)
References: PMID 17410169, PMID 21554755

Complex: SCF(TIR1) ubiquitin ligase complex, variant CUL1-RBX1A-ASK12
Complex Portal accession: CPX-1525
Also called: CRL1 complex; Cullin-RING Ligase 1 complex; Cullin-RING ubiquitin Ligase 1 complex; Cullin-Really Interesting New Gene E3 Ligase 1; Cullin-RING E3 ubiquitin ligase 1; SCF-TIR1 ubiquitin-ligase complex

SCF-TIR1 is a member of the SCF (Skp1-Cullin-F-box) E3 ubiquitin ligase family, which catalyse the last step of ubiquitination cascade, promoting transfer of ubiquitin from an E2 enzyme to form a covalent bond with a substrate lysine. It perceives auxin signal and degrades Aux/IAA transcription repressors.

Properties: CUL1 is elongated and functions as a scaffold in the complex. ASK12 binds to the N-terminal region of CUL1 and acts as an adapter recruiting the F-box protein TIR1 which binds to indole-3-acetic acid (IAA) and the substrate, Aux/IAA transcription repressors. RBX1A binds to the C-terminal cullin-homology domain of CUL1 and recruits E2 enzyme. The leucine-rich repeat domain of TIR1 contains an inositol hexakisphosphate co-factor and recognizes auxin and the Aux/IAA polypeptide substrate through a single surface pocket. Anchored to the base of the TIR1 pocket, auxin binds to a partially promiscuous site. Docked on top of auxin, the Aux/IAA substrate peptide occupies the rest of the TIR1 pocket and completely encloses the hormone-binding site. By filling in a hydrophobic cavity at the protein interface, auxin enhances the TIR1-substrate interactions by acting as a molecular glue.

Gene Ontology: response to auxin (GO:0009733); SCF ubiquitin ligase complex (GO:0019005); auxin-activated signaling pathway (GO:0009734)